Type: synthetic organic, approved drug

Targets:
D2 receptor [DRD2] (antagonist; pKi 6.5; human; PMID 16135699)
D3 receptor [DRD3] (antagonist; pKi 6.8; human; PMID 16135699)

Ligand: promazine